Pathway figure: Let-7a in the regulation of RB progression with involvement of MST4 and the MAPK signaling pathway
Paper: Downregulation of MST4 Underlies a Novel Inhibitory Role of MicroRNA Let-7a in the Progression of Retinoblastoma. Xinli Zhang, et al. Invest Ophthalmol Vis Sci. 2020 Jun;61(6):28. PMC7415300, F7
Automatic matches of the figure's words to Homo sapiens gene names (unchecked): AIMP2, STK26, MAPK8, MAPK9, MAPK10, EPHB2, MAPK1, MAPK3, APP, AAAS, AAA1, CRK, MAPK14, GRAP2, AHSA1, POLDIP2, MAPK11, MAPK12, MAPK13, VEGFA, VEGFB, VEGFC, VEGFD, PGF

Caption: Mechanism of let-7a in the regulation of RB progression with involvement of MST4 and the MAPK signaling pathway. Let-7a inhibits MST4 and the MAPK signaling pathway to inhibit proliferation, invasion, migration, and angiogenesis of RB cells and to promote cell apoptosis, thus ultimately repressing RB development.
